One subsystem of OptFlux repository model iLB1027, a genome-scale metabolic model of an organism that the file does not name: 2 reactions and 1 gene.
The model file names no subsystems; reactions are grouped by the subsystem or pathway that their identifiers have in BiGG, VMH, KEGG or MetaCyc, so a group may be only a fragment of its pathway.

1. Betaine lipid synthase (20:5(5Z,8Z,11Z,14Z,17Z)/16:1(9Z))
   1,2-Diacyl-sn-glycerol(20:5(5Z,8Z,11Z,14Z,17Z)/16:1(9Z)) + 4 S-Adenosyl-L-methionine -> 4 H+ + 3 S-Adenosyl-L-homocysteine + Diacylglyceryl-N,N,N-trimethyl-beta-alanine (20:5(5Z,8Z,11Z,14Z,17Z)/16:1(9Z)) + 5'-Methylthioadenosine  (cytoplasm)
   Genes: G_304842

2. Betaine lipid synthase (20:5(5Z,8Z,11Z,14Z,17Z)/20:5(5Z,8Z,11Z,14Z,17Z))
   1,2-Diacyl-sn-glycerol(20:5(5Z,8Z,11Z,14Z,17Z)/20:5(5Z,8Z,11Z,14Z,17Z)) + 4 S-Adenosyl-L-methionine -> 4 H+ + 3 S-Adenosyl-L-homocysteine + 5'-Methylthioadenosine + Diacylglyceryl-N,N,N-trimethyl-beta-alanine (20:5(5Z,8Z,11Z,14Z,17Z)/20:5(5Z,8Z,11Z,14Z,17Z))  (cytoplasm)
   Genes: G_304842

Subsystem: Betaine lipid biosynthesis